Pathway figure: Synthesis of representative structures along the Golgi-centric core M1 and M2 glycan synthesis pathways
Paper: Mammalian O-Mannosylation Pathway: Glycan Structures, Enzymes, and Protein Substrates. Jeremy L. Praissman, et al. Biochemistry. 2014 May 20;53(19):3066-3078. PMC4033628, F2
Automatic matches of the figure's words to Homo sapiens gene names (unchecked): POMT2, POMT1, POMGNT2, POMGNT1, GALT, B3GAT1, FUT9

Caption: Synthesis of representative structures along the Golgi-centric core M1 and M2 glycan synthesis pathways. FUT9 and B3GAT1 (GlcAT-P) have been demonstrated in certain tissues and models to be the primary enzymes responsible for the steps indicated, although other fucosyl- and glucuronyltransferases may be present. Abbreviations: GalT, β1,4-galactosyltransferase; SiaT, α2,3-sialyltransferase. See Figure for the monosaccharide code legend.
